A compound

Properties
Sequence: The Ser Ala Cys Leu Trp Phe Thr (Thioester bridge: 4-8)
Type: Peptide
Organism: Clostridium perfringens [CPF:CPF_1812]

Pathways
Quorum sensing (map02024)

The compound described above: AgrD peptide
KEGG compound C21244

Cross-references
PubChem: 316933524
